Caption: Model of S. mutans XIP pheromone signaling pathway in peptide-free chemically defined medium. The model is based on the UA159 S. mutans strain. The S. mutans XIP pheromone is exported outside of the cells. Upon reaching a certain threshold, XIP is internalized via the Opp permease, and binds to the ComR regulator to activate comS, thus creating a positive feedback loop. ComS is the precursor of XIP but can also function in its unprocessed form as an internal signal to activate the ComR-pheromone signaling pathway. The ComR-pheromone complex activates sigX. This codes for the alternative sigma factor X (σX). σX is the master regulator of competence for natural transformation that regulates the expression of the streptococcal core set of genes involved in the competence response, most of them with functions that enable DNA acquisition and integration into its genome. σX induces also comR () and comED (; ; ). ComED is a two-component system comprising the histidine kinase ComD and the cognate response regulator ComE. ComD autophosphorylates upon CSP pheromone binding and transfers the phosphoryl group to ComE, which in turn induces the expression of bacteriocin and immunity proteins, including the gene for the non-lantibiotic bacteriocin cipB. In rich media, cipB expression is required for induction of sigX by an as yet unknown mechanism. In CDM, CSP induces the ComED pathway, but it is unknown whether the CSP pheromone system is endogenously activated. It is also unknown why in CDM cipB is stimulated by CSP, but not the competence response. The conservation of the CSP and XIP signaling pathways in CDM were examined in this study using sigX and cipB luciferase reporter bioassays.
Paper: Conserved Pheromone Production, Response and Degradation by Streptococcus mutans. Antonio Pedro Ricomini Filho, et al. Front Microbiol. 2019;10:2140. PMC6753979, F1
Pathway figure: Model of S
